Reaction: 32-oxolanosterol (MNXM6859) + Flavin (MNXM729101) + 2 H2O (WATER) = 32-hydroxylanosterol (MNXM6860) + Reduced flavin (MNXM728242) + O2 (MNXM735438)
Not balanced or not checked.

The same reaction in each source database:
- ModelSEED: O2 + Reduced flavin + 4,4-dimethyl-14alpha-hydroxymethyl-5alpha-cholesta-8,24-dien-3beta-ol = 2 H2O + H+ + Flavin + 4,4-dimethyl-14alpha-formyl-5alpha-cholesta-8,24-dien-3beta-ol

Names: 14-hydroxylanosterol 14-dehydrogenase

Source identifiers: ModelSEED rxn47466
MetaNetX MNXR187458
